Type: protein
Organism: Homo sapiens

Targets:
- [this protein] up-regulates Immune_response (phenotype) (indirect). PMID 12692549
- [this protein] up-regulates Interferon_Production (phenotype) (indirect). PMID 20610653
- [this protein] increases the expression of ABCC2 by transcriptional regulation (indirect). PMID 15185298
- [this protein] increases the expression of IFNB1 by transcriptional regulation. PMID 16699525
- [this protein] increases the expression of IL6 by transcriptional regulation. PMID 27337441
- [this protein] increases the expression of Interferon-type-I (protein family) by transcriptional regulation (indirect). PMID 20610653
- [this protein] increases the expression of SOCS2 by transcriptional regulation (indirect). PMID 22291912

Regulator: IRF3
Identifier: Q14653
Protein name: Interferon regulatory factor 3